Organism: Homo sapiens
Source: CollecTRI2
Regulator class: candidate transcription cofactor
Content: signed links from curated resources and from text mining of abstracts (ExTRI2); counts in brackets are statements of an increase or a decrease

Activated targets (13):
- FOS (Fos proto-oncogene, AP-1 transcription factor subunit): ExTRI2 (2 up, 0 down); PMID 38162511, 11909979
- E2F1 (E2F transcription factor 1): ExTRI2; PMID 30756420
- JUN (Jun proto-oncogene, AP-1 transcription factor subunit): ExTRI2; PMID 38162511
- CXCL8 (C-X-C motif chemokine ligand 8): ExTRI2; PMID 24792438
- TFF1 (trefoil factor 1): ExTRI2; PMID 23675462
- EIF2AK2 (eukaryotic translation initiation factor 2 alpha kinase 2): ExTRI2 (3 up, 0 down); PMID 21385567
- PTGS2 (prostaglandin-endoperoxide synthase 2): ExTRI2; PMID 10706690
- EDN1 (endothelin 1): ExTRI2; PMID 17023264
- JUNB (JunB proto-oncogene, AP-1 transcription factor subunit): ExTRI2; PMID 11909979
- CCNA2 (cyclin A2): ExTRI2; PMID 30756420
- ST3GAL4 (ST3 beta-galactoside alpha-2,3-sialyltransferase 4): ExTRI2; PMID 27821620
- PMAIP1 (phorbol-12-myristate-13-acetate-induced protein 1): ExTRI2; PMID 19797274
- CREB1 (cAMP responsive element binding protein 1): ExTRI2; PMID 24792438, 32963350

Repressed targets (3):
- TP53 (tumor protein p53): ExTRI2 (0 up, 3 down); PMID 19797274
- BCL2 (BCL2 apoptosis regulator): ExTRI2; PMID 31889894
- EGR1 (early growth response 1): ExTRI2 (0 up, 2 down); PMID 33722673, 11909979

Targets with no sign in the literature, given a positive sign by the database's default rules (5):
- ATF1 (activating transcription factor 1): ExTRI2; PMID 32963350
- CYP1A1 (cytochrome P450 family 1 subfamily A member 1): ExTRI2; PMID 24519526
- DUSP1 (dual specificity phosphatase 1): ExTRI2; PMID 18690222
- IL10 (interleukin 10): ExTRI2; PMID 18690222
- TFAP2A (transcription factor AP-2 alpha): ExTRI2; PMID 35232347

Regulator: RPS6KA4 (ribosomal protein S6 kinase A4)
